RHEA:51612: (R)-2-hydroxyglutarate--pyruvate transhydrogenase

Enzyme classification: EC 1.1.99.40, (R)-2-hydroxyglutarate--pyruvate transhydrogenase
Equation: (R)-2-hydroxyglutarate + oxaloacetate = (R)-malate + 2-oxoglutarate
Left side:
- (R)-2-hydroxyglutarate [(R)-2-hydroxyglutarate(2−)]: CHEBI:15801; formula C5H6O5, charge -2; SMILES O=C([O-])CC[C@@H](O)C(=O)[O-]
- oxaloacetate [oxaloacetate(2−)]: CHEBI:16452; formula C4H2O5, charge -2; SMILES O=C([O-])CC(=O)C(=O)[O-]
Right side:
- (R)-malate [(R)-malate(2−)]: CHEBI:15588; formula C4H4O5, charge -2; SMILES O=C([O-])C[C@@H](O)C(=O)[O-]
- 2-oxoglutarate [2-oxoglutarate(2−)]: CHEBI:16810; formula C5H4O5, charge -2; SMILES O=C([O-])CCC(=O)C(=O)[O-]
Reaction SMILES (left to right): O=C([O-])CC[C@@H](O)C(=O)[O-].O=C([O-])CC(=O)C(=O)[O-]>>O=C([O-])C[C@@H](O)C(=O)[O-].O=C([O-])CCC(=O)C(=O)[O-]
Status: approved, chemically balanced.
Gene Ontology function: GO:0051990 (R)-2-hydroxyglutarate dehydrogenase activity
Cross-references: MetaCyc RXN-18433
Specific form of: (R)-2-hydroxyglutarate + A = 2-oxoglutarate + AH2 (RHEA:38295); (R)-malate + A = oxaloacetate + AH2 (RHEA:67460)

Literature: PMID:26774271
